# Losartan (INN)
KEGG drug D08146
Also called: Losartic (TN)

[Properties]
- Formula: C22H23ClN6O
- Exact mass: 422.1622
- Mol weight: 422.91

[Efficacy]
- Antihypertensive, Angiotensin II receptor antagonist

[Targets]
- AGTR1

[Pathways of the targets]
- Neuroactive ligand-receptor interaction (hsa04080)
- Adrenergic signaling in cardiomyocytes (hsa04261)
- Vascular smooth muscle contraction (hsa04270)
- Renin-angiotensin system (hsa04614)

[Metabolism]
- Enzyme: CYP2C9

[Class]
- Cardiovascular agent
- DG01925  Renin-angiotensin system inhibitor
- DG01495  Angiotensin II receptor antagonist
- DG03231  Antihypertensive
- DG01495  Angiotensin II receptor antagonist
- Metabolizing enzyme substrate
- DG01642  CYP2C9 substrate

[Classification]
- Anatomical Therapeutic Chemical (ATC) classification > C CARDIOVASCULAR SYSTEM > C09 AGENTS ACTING ON THE RENIN-ANGIOTENSIN SYSTEM > C09C ANGIOTENSIN II RECEPTOR BLOCKERS (ARBs), PLAIN > C09CA Angiotensin II receptor blockers (ARBs), plain > C09CA01 Losartan
- Drug groups > Cardiovascular agent > DG01925  Renin-angiotensin system inhibitor > DG01495  Angiotensin II receptor antagonist > DG00348  Losartan
- Drug groups > Cardiovascular agent > DG03231  Antihypertensive > DG01495  Angiotensin II receptor antagonist > DG00348  Losartan
- Drug groups > Metabolizing enzyme substrate > DG01642  CYP2C9 substrate > DG00348  Losartan
- Target-based classification of drugs > G Protein-coupled receptors > Rhodopsin family > Angiotensin > AGTR1
- Drug metabolizing enzymes and transporters [br08309.html] > Drug metabolizing enzymes

[Comment]
- Same as: C07072
- ATC code: C09CA01
- Chemical structure group: DG00348
- Product (DG00348): D00357<JP/US>

[Cross-references]
- CAS: 114798-26-4
- PubChem: 96024836
- ChEBI: 6541
- PDB-CCD: LSN[PDBj]
- LigandBox: D08146
- J-GLOBAL: J276.444J
